Operon: betT
Organism: Escherichia coli K-12 MG1655
Source: RegulonDB 14.5
Location: 329463-331496, forward strand
Promoter sequences: the transcription start is the capital letter

Genes in order:
1. betT (b0314): choline:H+ symporter

Transcription units:
- betT, from promoter betTp (sigma70), start -42 from betT, sequence tttatctattaaagcggttattgattggacgttcaatataaaatgtgtcttaattgttacGaatttgattttaaatagtaa; activated by Cra; repressed by ArcA-phosphorylated, BetI. Unrated evidence, PMID 8626294, 8626295.
